tryptoquivaline
organism not stated, Comparative Toxicogenomics Database, MeSH C010522

Tryptoquivaline results in decreased activity of protein:
- ABCG2 (PMID 21859328)
